Ortholog: UDP-glucose/iron transport system ATP-binding protein
KEGG ortholog K02068
Symbol: STAR1, fetA

Functional classification:
  KEGG Orthology (KO) > Brite Hierarchies > Protein families: signaling and cellular processes > Transporters
  Transporters > ABC transporters, prokaryotic type > Saccharide, polyol, and lipid transporters > UDP-glucose/iron transporter

Genes in model organisms:
  Arabidopsis thaliana (thale cress): ABCI17
  Escherichia coli K-12 MG1655: fetA
  Bacillus subtilis subsp. subtilis 168: yjkB
  Oryza sativa japonica (Japanese rice): ABCI12

Cross-references:
  COG: COG4619
  TC: 3.A.1.139

References:
  Huang CF et al. A bacterial-type ABC transporter is involved in aluminum tolerance in rice. Plant Cell 21:655-67 (2009) doi:10.1105/tpc.108.064543
  Nicolaou SA et al. Overexpression of fetA (ybbL) and fetB (ybbM), Encoding an Iron Exporter, Enhances Resistance to Oxidative Stress in Escherichia coli. Appl Environ Microbiol 79:7210-9 (2013) doi:10.1128/AEM.02322-13
